Source: MetaCyc pathway diagram

Processes:
1. H+ + L-ornithine => CO2 + putrescine
   catalysed by: ornithine decarboxylase; Odc; SpeC (inhibited by difluoromethylornithine); SpeC (needs or is activated by PLP, GTP) (inhibited by antizyme, monofluoromethylputrescine, monofluoromethylornithine, 3-phospho-L-serine, putrescine, spermidine, O-phospho-L-tyrosine, L-threonine 3-O-phosphate, ppGpp); SpeF (needs or is activated by GTP, ppGpp, GDP, PLP, pppGpp)
2. glu + ATP + putrescine => phosphate + H+ + γ-glutamyl-L-putrescine + ADP
   catalysed by: PuuA
3. O2 + γ-glutamyl-L-putrescine + H2O => 4-(γ-L-glutamylamino)butanal + ammonium + hydrogen peroxide
   catalysed by: PuuB
4. NAD(P)+ + 4-(γ-L-glutamylamino)butanal + H2O => 4-(γ-L-glutamylamino)butanoate + NAD(P)H + 2 H+
   catalysed by: PuuC
5. H2O + 4-(γ-L-glutamylamino)butanoate => glu + 4-aminobutanoate
   catalysed by: PuuD
6. putrescine + 2-oxoglutarate => glu + 4-aminobutanal
   catalysed by: PatA
7. 4-aminobutanal + NAD+ + H2O => 4-aminobutanoate + 2 H+ + NADH
   catalysed by: 4-trimethylaminobutyraldehyde dehydrogenase; PuuC; guanidinobutyraldehyde dehydrogenase / aminobutyraldehyde dehydrogenase; betaine aldehyde / aminoaldehyde dehydrogenase [peroxisome]; PatD; KauB
8. 4-aminobutanal => 1-pyrroline + H2O

Pathway name: superpathway of ornithine degradation

Identifier: ORNDEG-PWY
